Pathway: polyunsaturated fatty acid biosynthesis
Organism: Spinacia oleracea (Spinach)

Class: Lipid metabolism

Member: Omega-6 fatty acid desaturase, chloroplastic, gene FAD6, UniProt P48629, EC 1.14.19.23
  a (9Z)-octadecenoyl-containing glycerolipid + 2 reduced [2Fe-2S]-[ferredoxin] + O2 + 2 H(+) = a (9Z,12Z)-octadecadienoyl-containing glycerolipid + 2 oxidized [2Fe-2S]-[ferredoxin] + 2 H2O [RHEA:46376] PMID:7948918
  Location: Plastid, chloroplast membrane; Peripheral membrane protein
  Function: Chloroplast omega-6 fatty acid desaturase introduces the second double bond in the biosynthesis of 16:3 and 18:3 fatty acids, important constituents of plant membranes. It is thought to use ferredoxin as an electron donor and to act on fatty acids esterified to galactolipids, sulfolipids and phosphatidylglycerol.
